Relations between molecules in a Homo sapiens pathway from PathBank.
Pathway Commons derived these pairs by rule from the database's reactions. Any PMIDs belong to those reactions, and may not test the pair.

histamine affects HRH1 [PMID 2419744, 11238657, 12147327, 16354729, 18360087, 23333628].
1-phosphatidyl-1D-myo-inositol 4,5-bisphosphate is consumed under control of PLCB1 [PMID 11672421, 11752597, 15219998, 15343367, 17376402].
1-phosphatidyl-1D-myo-inositol 4,5-bisphosphate is used to produce 1D-myo-inositol 1,4,5-trisphosphate [PMID 7486687, 10579907, 11399424, 11672421, 11752597, 13678960 and 5 more]; 1,2-diacyl-sn-glycerol.
PLCB1 controls production of 1D-myo-inositol 1,4,5-trisphosphate [PMID 1319997, 1328213, 1708307, 2558572, 3144974, 7683662 and 35 more]; 1,2-diacyl-sn-glycerol [PMID 1333955, 1374290, 1376928, 1599430, 1644792, 1705565 and 20 more].
ITPR1 controls transport of the chemical calcium(2+) [PMID 1693919, 11413485, 12471263, 15545263, 16920709, 17429043 and 5 more].
Found in complexes with one another: GNAQ, GNB1, GNG2, HRH1 [PMID 7972043, 9238069, 10518015, 15004227, 15782186, 16099817 and 3 more].
GNAQ interacts with PLCB1 [PMID 11753430, 12193606, 16754659].
NFKB1 interacts with PRKCB.

Genes (8): GNAQ, GNB1, GNG2, HRH1, ITPR1, NFKB1, PLCB1, PRKCB
Small molecules (5): 1,2-diacyl-sn-glycerol; 1-phosphatidyl-1D-myo-inositol 4,5-bisphosphate; 1D-myo-inositol 1,4,5-trisphosphate; calcium(2+); histamine

Pathway: Fexofenadine H1-Antihistamine Action